# ESR1 (part 1 of 2)
Organism: Homo sapiens
Identifier: P03372
Protein name: Estrogen receptor

Regulation collected from pathway and interaction resources:
NCOA1 (Nuclear receptor coactivator 1) activates ESR1 [BioGRID, HINT, HPRD, IntAct, KEGG, LMPID, Lit-BM-17, MPPI, SIGNOR, SPIKE, Wang; PMID 10598586, 9427757, 10409727, 10454579, 10731636, 10760302, 11003650, 11014206, 11113179, 11250900, 11358671, 11682626, 11867769, 12554772, 12630920, 12714702, 12738788, 15140878, 16606617, 16957778, 17363140, 17627277, 18451880, 22927406, 23874500, 23975195, 25260197, 25500867, 37037140, 9121466, 9192892, 9192902, 9259327, 9773983, 11165056, 11078741, 9482670, 12574227, 14715875, 15604093, 20608937, 26487511, 9774463, 16713569]
AURKA (Aurora kinase A) activates ESR1 [PhosphoSite, SIGNOR, Sparser, iPTMnet; PMID 10949034, 11108261, 11139588, 11432835, 11507039, 15528270, 15778291, 16113102, 16168121, 16741565, 17068199, 17158758, 18367407, 18984578, 19104930, 19887647, 19940156, 20418363, 21602804, 22826433, 23390529, 23861392, 24166501, 24449872, 26522726, 31059536, 31120927, 33542078, 34810200, 7838153, 9337862, 9528769]
SRC (Proto-oncogene tyrosine-protein kinase Src) activates ESR1 [BioGRID, Cui2007, HINT, HPRD, HPRD-phos, IntAct, KEGG, Li2012, Lit-BM-17, NetPath, PhosphoPoint, PhosphoSite, REACH, RLIMS-P, SIGNOR, Sparser, Wang, iPTMnet, phosphoELM; PMID 15784253, 10454579, 11013076, 12630920, 12736255, 14766010, 14963108, 15140878, 16957778, 17043237, 17284441, 17363140, 17627277, 17921256, 18451880, 22328528, 23065768, 24498420, 7539106, 15020686, 17400812, 11032808, 22865929, 25275301, 25597633, 27472465, 30148069, 31015428, 32532126, 33316954, 9500442]
CHUK (Inhibitor of nuclear factor kappa-B kinase subunit alpha) activates ESR1 [HPRD, InnateDB, PhosphoPoint, PhosphoSite, SIGNOR, Sparser, iPTMnet, phosphoELM; PMID 15808510, 12093745, 12466266, 14764652, 14977836, 15355923, 15461668, 15784730, 15831449, 15913882, 15919818, 16223974, 17047081, 17384676, 17466625, 19940281, 20103631, 20696772, 27765908, 28423697, 7476978, 7491495]
PAK1 (Serine/threonine-protein kinase PAK 1) activates ESR1 [BioGRID, HINT, HPRD, HPRD-phos, InnateDB, PhosphoNetworks, PhosphoPoint, PhosphoSite, REACH, RLIMS-P, SIGNOR, Sparser, Wang, iPTMnet, phosphoELM; PMID 16452229, 12374744, 15193262, 15178330, 16778166, 17604944, 18521086, 18755239, 19205871, 19557173, 20179234, 21893191, 22295213, 22595609, 24505617, 24529727, 25447917, 26554417, 26944939, 27003261, 28978098]
EP300 (Histone acetyltransferase p300) acts on ESR1 [BioGRID, DIP, HINT, HPRD, Lit-BM-17, SPIKE, Wang, iPTMnet; PMID 20388208, 8799122, 11581164, 11782371, 11867769, 12479814, 12714702, 12738788, 14761960, 15308690, 16645043, 19887647, 20348541, 25728767, 12574227, 18765668, 19838210, 22227247, 23065768, 16713569]
AKT1 (RAC-alpha serine/threonine-protein kinase) activates ESR1 [HPRD, HPRD-phos, KEGG-MEDICUS, NetworKIN, PhosphoPoint, PhosphoSite, REACH, SIGNOR, Sparser, iPTMnet, phosphoELM; PMID 11139588, 11432835, 11507039, 17570479, 7838153, 9528769, 12374744, 15193262, 15604293, 16452229, 17627277, 18521086, 20179234, 26272591, 26554417, 26944939, 11108261, 23169992]
MAPK1 (Mitogen-activated protein kinase 1) activates ESR1 [BioGRID, HINT, HPRD, InnateDB, KEGG, KEGG-MEDICUS, PhosphoPoint, PhosphoSite, REACH, SIGNOR, Sparser, Wang, iPTMnet, phosphoELM; PMID 7495695, 11358671, 12093745, 15655247, 9528769, 10409727, 10949034, 12118371, 15059947, 15461668, 15528270, 16076840, 7491495, 7838153, 12466266, 17615152, 18372406]
RPS6KA1 (Ribosomal protein S6 kinase alpha-1) activates ESR1 [HPRD, HPRD-phos, PhosphoPoint, PhosphoSite, REACH, SIGNOR, Sparser, iPTMnet, phosphoELM; PMID 11139588, 11432835, 11507039, 12093745, 9528769, 10949034, 12118371, 15059947, 15461668, 15528270, 16076840, 7491495, 7838153, 10411321, 21531565, 25336146, 30034315]
CDK7 (Cyclin-dependent kinase 7) activates ESR1 [HPRD, HPRD-phos, PhosphoNetworks, PhosphoPoint, PhosphoSite, REACH, SIGNOR, Sparser, iPTMnet, phosphoELM; PMID 15461668, 10949034, 12093745, 12118371, 15059947, 15528270, 16076840, 7491495, 7838153, 9528769, 21328450, 23850489, 28423697, 30257348, 32340192]
GSK3B (Glycogen synthase kinase-3 beta) activates ESR1 [BEL-Large-Corpus, HPRD, NetworKIN, PhosphoNetworks, PhosphoPoint, PhosphoSite, REACH, RLIMS-P, SIGNOR, Sparser, iPTMnet, phosphoELM; PMID 10428798, 10949034, 12093745, 12118371, 15059947, 15461668, 15528270, 16076840, 17570479, 7491495, 7838153, 8308015, 9528769, 15212693, 17609434]
MAPK3 (Mitogen-activated protein kinase 3) activates ESR1 [BEL-Large-Corpus, HPRD, KEGG-MEDICUS, PhosphoNetworks, PhosphoPoint, PhosphoSite, SIGNOR, Wang, iPTMnet, phosphoELM; PMID 12118371, 10949034, 12093745, 15059947, 15461668, 15528270, 16076840, 7491495, 7838153, 9528769, 14680484, 15212693, 17615152, 18372406]
BRCA1 (Breast cancer type 1 susceptibility protein) inhibits ESR1 [BioGRID, HINT, HPRD, IntAct, REACH, SPIKE, Wang; PMID 11493692, 11244506, 12400015, 15674350, 16061635, 16260778, 17392432, 27977889, 29367421, 10334989, 18997820, 16713569]
CDK3 (Cyclin-dependent kinase 3) activates ESR1 [HPRD, PhosphoSite, REACH, SIGNOR, iPTMnet, phosphoELM; PMID 10428798, 12118371, 12714702, 12856811, 16076840, 18372406, 20043841, 25531331, 29755131, 8308015, 29156693, 26202215]
NRIP1 (Nuclear receptor-interacting protein 1) activates (majority of sources) or inhibits ESR1 [BioGRID, Cui2007, HINT, HPRD, LMPID, Lit-BM-17, SignaLink3, Wang; PMID 7641693, 16439465, 8887632, 9115274, 9192902, 11078741, 16990259, 21182203, 26153859, 26166704, 12554755, 23331499]
ESR2 (Estrogen receptor beta) activates (majority of sources) or inhibits ESR1 [Cui2007, HINT, HPRD, Lit-BM-17, REACH, SignaLink3, Wang; PMID 10706629, 12630920, 19022902, 9473491, 19746436, 21182203, 20397301, 24707871, 29867480, 10022879, 23331499]
MAPKAPK2 (MAP kinase-activated protein kinase 2) acts on ESR1 [PhosphoSite, phosphoELM; PMID 10949034, 12093745, 12118371, 15059947, 15461668, 15528270, 16076840, 7491495, 7838153, 9528769]
CREBBP (Histone lysine acetyltransferase CREBBP) activates ESR1 [Cui2007, HINT, HPRD, LMPID, Lit-BM-17, Wang; PMID 11113179, 11782371, 14766010, 9192902, 8616895, 16417649, 17400812, 18765668]
DDX17 (Probable ATP-dependent RNA helicase DDX17) activates ESR1 [HINT, Lit-BM-17, SPIKE; PMID 11250900, 12738788, 20348541, 21182205, 19995069, 20663877, 25604459, 19718048]
RPS6KA3 (Ribosomal protein S6 kinase alpha-3) activates ESR1 [HPRD, HPRD-phos, InnateDB, NetworKIN, PhosphoPoint, PhosphoSite, REACH, SIGNOR, Sparser, Wang, iPTMnet, phosphoELM; PMID 11139588, 11432835, 11507039, 9528769, 17570479, 7838153, 19112174, 23936765]
AR (Androgen receptor) activates ESR1 [CancerCellMap, HPRD, NetPath, REACH, SPIKE, SignaLink3; PMID 11000528, 12389206, 11032808, 26487496, 16713569, 18988627, 23331499]
CALM3 (Calmodulin-3) acts on ESR1 [ACSN, CellTalkDB, HINT, HPRD; PMID 15657064, 16396959, 16998587, 22275375, 28174300, 11981030, 34591612]
CSNK2A1 (Casein kinase II subunit alpha) inhibits ESR1 [HPRD, PhosphoSite, SIGNOR, Sparser, iPTMnet, phosphoELM; PMID 11139588, 11432835, 11507039, 7838153, 9528769, 20043841, 26703694]
LCK (Tyrosine-protein kinase Lck) activates ESR1 [HPRD, HPRD-phos, PhosphoPoint, PhosphoSite, REACH, SIGNOR, Wang, iPTMnet, phosphoELM; PMID 7539106, 10571988, 11145737, 25386784, 27748765, 9500442, 10751636]
PGR (Progesterone receptor) activates (majority of sources) or inhibits ESR1 [Cui2007, HINT, HPRD, IntAct, Lit-BM-17, REACH, SIGNOR, SignaLink3, Wang; PMID 12612073, 22396492, 26153859, 16168121, 11000528, 18988627, 23331499]
PRL (Prolactin) activates ESR1 [REACH, Sparser, Wang; PMID 18156207, 19169277, 19524120, 20846877, 25193864, 27003261, 28422740]
AHR (Aryl hydrocarbon receptor) activates ESR1 [BioGRID, HINT, HPRD, Wang; PMID 12612060, 15837795, 17392787, 19460354, 9611253, 10620335]
CSNK2A2 (Casein kinase II subunit alpha') acts on ESR1 [PhosphoPoint, PhosphoSite, RLIMS-P; PMID 11139588, 11432835, 11507039, 7838153, 9528769, 26703694]
NCOR1 (Nuclear receptor corepressor 1) inhibits ESR1 [BioGRID, Cui2007, HINT, HPRD, KEGG, Lit-BM-17, SPIKE, Wang; PMID 12145334, 12738788, 16469706, 17400812, 21182203, 16713569]
PHB2 (Prohibitin-2) inhibits ESR1 [BioGRID, Cui2007, HINT, HPRD, Lit-BM-17, Wang; PMID 10938099, 10359819, 12943695, 15140878, 17932104, 26052702]
TRIM24 (Transcription intermediary factor 1-alpha) acts on ESR1 [BioGRID, HINT, HPRD, IntAct, PhosphoPoint; PMID 10598587, 21164480, 8598193, 9115274, 9259327, 9632676]
AKT2 (RAC-beta serine/threonine-protein kinase) activates ESR1 [HPRD, HPRD-phos, InnateDB, KEGG-MEDICUS, PhosphoPoint, PhosphoSite, RLIMS-P, SIGNOR, iPTMnet, phosphoELM; PMID 11139588, 11432835, 11507039, 9528769, 7838153]
CALM1 (Calmodulin-1) acts on ESR1 [ACSN, BioGRID, HPRD; PMID 15657064, 16396959, 16998587, 22275375, 11981030]
CALM2 (Calmodulin-2) acts on ESR1 [ACSN, HPRD; PMID 15657064, 16396959, 16998587, 22275375, 11981030]
CDK2 (Cyclin-dependent kinase 2) activates ESR1 [HPRD, NetworKIN, PhosphoSite, SIGNOR, dbPTM, iPTMnet, phosphoELM; PMID 17570479, 22431515, 23770852, 10428798, 23390529]
EGFR (Epidermal growth factor receptor) activates ESR1 [HPRD, PhosphoPoint, REACH, SIGNOR, SPIKE, SignaLink3; PMID 11887937, 20809984, 16713569, 17284441, 23331499]
MNAT1 (CDK-activating kinase assembly factor MAT1) activates ESR1 [HPRD, PhosphoSite, SIGNOR, iPTMnet, phosphoELM; PMID 10949034, 12527756, 8308015, 10428798, 16076840]
MTA1 (Metastasis-associated protein MTA1) inhibits ESR1 [BioGRID, HINT, HPRD, SPIKE, Wang; PMID 16807247, 11146623, 12167865, 12639951, 18451880]
NCOR2 (Nuclear receptor corepressor 2) inhibits ESR1 [BioGRID, Cui2007, HINT, HPRD, Lit-BM-17, Wang; PMID 9171229, 12738788, 9702189, 14715875, 20392877]
NR0B2 (Nuclear receptor subfamily 0 group B member 2) activates (majority of sources) or inhibits ESR1 [BioGRID, Cui2007, HINT, HPRD, Lit-BM-17, SIGNOR, SignaLink3, Wang; PMID 11861507, 9773978, 18988627, 21071413, 23331499]
RARA (Retinoic acid receptor alpha) activates ESR1 [HINT, HPRD, SignaLink3; PMID 17641689, 25303530, 9717844, 23331499, 9841885]
RPS6KA2 (Ribosomal protein S6 kinase alpha-2) acts on ESR1 [HPRD, PhosphoPoint, PhosphoSite, phosphoELM; PMID 11139588, 11432835, 11507039, 7838153, 9528769]
CCND1 (G1/S-specific cyclin-D1) activates ESR1 [HINT, HPRD, Lit-BM-17, Wang; PMID 11073968, 15808510, 16061635, 9039267]
FOXO3 (Forkhead box protein O3) activates ESR1 [HINT, HPRD, IntAct, SPIKE; PMID 11435445, 18312651, 15367686, 16807346]
IGF1R (Insulin-like growth factor 1 receptor) acts on ESR1 [BioGRID, HPRD, InnateDB, PhosphoPoint, PhosphoSite; PMID 26348925, 10749889, 16113100, 14764897]
MAPK14 (Mitogen-activated protein kinase 14) activates ESR1 [HPRD, HPRD-phos, KEGG, NCI-PID, PhosphoNetworks, PhosphoPoint, PhosphoSite, RLIMS-P, SIGNOR, Wang, iPTMnet, phosphoELM; PMID 12138194, 23216744, 15879307, 22431515]
RPS6KB1 (Ribosomal protein S6 kinase beta-1) activates ESR1 [HPRD, KEGG, PhosphoSite, REACH, SIGNOR, Sparser, iPTMnet, phosphoELM; PMID 19925796, 23460185, 29128895, 7838153]
TADA3 (Transcriptional adapter 3) activates ESR1 [BioGRID, Lit-BM-17, SPIKE, Wang; PMID 12034840, 18089809, 20413580, 16713569]
ABL1 (Tyrosine-protein kinase ABL1) activates ESR1 [PhosphoSite, SIGNOR, SPIKE, iPTMnet, phosphoELM; PMID 20101225, 30692633, 20841568]
ERBB2 (Receptor tyrosine-protein kinase erbB-2) activates ESR1 [HPRD, PhosphoPoint, REACH, SIGNOR, SignaLink3; PMID 15173068, 22419892, 23331499]
IKBKE (Inhibitor of nuclear factor kappa-B kinase subunit epsilon) activates ESR1 [HPRD, PhosphoSite, REACH, RLIMS-P, SIGNOR, iPTMnet, phosphoELM; PMID 19940156, 20863366, 23816933]
JUN (Transcription factor Jun) activates ESR1 [BioGRID, HPRD, SPIKE, Wang; PMID 11477071, 17317669, 16713569]
NR2C2 (Nuclear receptor subfamily 2 group C member 2) activates ESR1 [HPRD, SignaLink3; PMID 11844790, 10611280, 23331499]
PPARGC1A (Peroxisome proliferator-activated receptor gamma coactivator 1-alpha) activates ESR1 [Cui2007, HINT, HPRD, Wang; PMID 10748020, 12522104, 18441008]
PRKACA (cAMP-dependent protein kinase catalytic subunit alpha) activates (majority of sources) or inhibits ESR1 [HPRD, KEGG, PhosphoPoint, PhosphoSite, SIGNOR, iPTMnet, phosphoELM; PMID 9891036, 22266331, 15193262]
RXRA (Retinoic acid receptor RXR-alpha) activates ESR1 [HPRD, SignaLink3; PMID 9717844, 23331499, 9841885]
SETD7 (Histone-lysine N-methyltransferase SETD7) activates ESR1 [HINT, SPIKE; PMID 18471979, 24101509, 18784729]
SMARCA4 (SWI/SNF-related matrix-associated actin-dependent regulator of chromatin subfamily A member 4) activates ESR1 [Cui2007, HINT, HPRD, Lit-BM-17, SPIKE, Wang; PMID 11003650, 18451880, 9099865]
TRRAP (Transformation/transcription domain-associated protein) acts on ESR1 [HPRD, Lit-BM-17, PhosphoPoint; PMID 11931763, 16260778, 12738788]
AKAP13 (A-kinase anchor protein 13) acts on ESR1 [HPRD, Lit-BM-17, Sparser; PMID 9627117, 26272591]
ATAD2 (ATPase family AAA domain-containing protein 2) activates ESR1 [BioGRID, DIP, HINT, HPRD, IntAct, Lit-BM-17, SPIKE; PMID 17998543, 25640309]
E2F4 (Transcription factor E2F4) inhibits ESR1 [ACSN, SPIKE; PMID 12789259, 18319725]
E2F5 (Transcription factor E2F5) inhibits ESR1 [ACSN, SPIKE; PMID 12789259, 18319725]
HNF1A (Hepatocyte nuclear factor 1-alpha) activates ESR1 [SignaLink3; PMID 11522780, 23331499]
JAK2 (Tyrosine-protein kinase JAK2) inhibits ESR1 [NetPath, SIGNOR; PMID 19876927, 21907792]
KMT2D (Histone-lysine N-methyltransferase 2D) activates ESR1 [HPRD, SIGNOR, SPIKE; PMID 16603732, 17145710]
MIR22HG (Putative uncharacterized protein encoded by MIR22HG) inhibits ESR1 [SPIKE; PMID 18347104, 20180843]
MPG (DNA-3-methyladenine glycosylase) inhibits ESR1 [HPRD, SPIKE; PMID 14761960, 17129768]
MTOR (Serine/threonine-protein kinase mTOR) activates ESR1 [PhosphoSite, SIGNOR, Sparser, iPTMnet; PMID 34711683, 26522726]
NR0B1 (Nuclear receptor subfamily 0 group B member 1) activates (majority of sources) or inhibits ESR1 [Cui2007, HPRD, SignaLink3, Wang; PMID 11053406, 23331499]
PAK4 (Serine/threonine-protein kinase PAK 4) activates ESR1 [PhosphoSite, RLIMS-P, SIGNOR, Sparser, iPTMnet; PMID 26554417, 30177834]
PIAS1 (E3 SUMO-protein ligase PIAS1) activates ESR1 [DIP, HPRD, Lit-BM-17, Wang; PMID 11117529, 15666801]
PRKDC (DNA-dependent protein kinase catalytic subunit) activates ESR1 [REACH, RLIMS-P, SIGNOR, Sparser; PMID 20219974, 23850489]
PRMT1 (Protein arginine N-methyltransferase 1) acts on ESR1 [HPRD, dbPTM; PMID 11050077, 18657504]
SAFB (Scaffold attachment factor B1) inhibits ESR1 [HINT, HPRD, MPPI, Wang; PMID 10707955, 15066997]
SGK3 (Serine/threonine-protein kinase Sgk3) activates ESR1 [BioGRID, Wang; PMID 21084382, 25223786]
SMAD3 (SMAD family member 3) activates ESR1 [HPRD, NetPath, SPIKE, SignaLink3, Wang; PMID 11555647, 23331499]
TDG (G/T mismatch-specific thymine DNA glycosylase) activates ESR1 [HPRD, SPIKE; PMID 12874288, 17129768]
TP53 (Cellular tumor antigen p53) activates ESR1 [HPRD, SPIKE, Wang; PMID 10766163, 16713569]
ASH2L+DPY30+KMT2D+RBBP5+SETD1A+SETD1B+WDR5 complex activates ESR1 [SIGNOR; PMID 16603732]
BARD1 (BRCA1-associated RING domain protein 1) inhibits ESR1 [SIGNOR; PMID 25740706]
CCNA2+CDK2 complex activates ESR1 [SIGNOR; PMID 10428798]
CCNH+CDK7+ERCC2+ERCC3+GTF2H1+GTF2H2+GTF2H2C+2+GTF2H3+GTF2H4+GTF2H5+MNAT1 complex activates ESR1 [SIGNOR; PMID 10949034]
CDK1 (Cyclin-dependent kinase 1) acts on ESR1 [HPRD, NetworKIN, PhosphoSite, phosphoELM; PMID 17570479]
DUSP22 (Dual specificity protein phosphatase 22) inhibits ESR1 [DEPOD, SIGNOR; PMID 17384676]
ERBB4 (Receptor tyrosine-protein kinase erbB-4) activates ESR1 [SPIKE; PMID 16912174]
FOXM1 (Forkhead box protein M1) activates ESR1 [SPIKE, Wang; PMID 16809346]
GGNBP2 (Gametogenetin-binding protein 2) inhibits ESR1 [SIGNOR; PMID 27357812]
GTF2H1 (General transcription factor IIH subunit 1) acts on ESR1 [HPRD, SIGNOR; PMID 10949034]
GTF2H2 (General transcription factor IIH subunit 2) activates ESR1 [SIGNOR, iPTMnet; PMID 10949034]
MAP3K1 (Mitogen-activated protein kinase kinase kinase 1) acts on ESR1 [PhosphoPoint, SPIKE; PMID 15556606]
MAPK11 (Mitogen-activated protein kinase 11) activates ESR1 [NCI-PID, Wang; PMID 12138194]
MAPK8 (Mitogen-activated protein kinase 8) activates ESR1 [HPRD, KEGG, NetworKIN, PhosphoSite, phosphoELM; PMID 17570479]
MAT1A (S-adenosylmethionine synthase isoform type-1) inhibits ESR1 [SPIKE; PMID 11146623]
MKNK2 (MAP kinase-interacting serine/threonine-protein kinase 2) acts on ESR1 [HPRD, PhosphoPoint; PMID 11013076]
MMS19 (MMS19 nucleotide excision repair protein homolog) inhibits ESR1 [HPRD, Wang; PMID 11279242]
NR2C1 (Nuclear receptor subfamily 2 group C member 1) inhibits ESR1 [HPRD, Wang; PMID 12093804]
OTUB1 (Ubiquitin thioesterase OTUB1) inhibits ESR1 [SIGNOR; PMID 19383985]
PAK6 (Serine/threonine-protein kinase PAK 6) acts on ESR1 [HPRD, PhosphoPoint; PMID 11773441]
POU4F1 (POU domain, class 4, transcription factor 1) activates ESR1 [HPRD, Lit-BM-17, SIGNOR; PMID 9448000]
POU4F2 (POU domain, class 4, transcription factor 2) activates ESR1 [HPRD, Lit-BM-17, SIGNOR; PMID 9448000]
PRMT6 (Protein arginine N-methyltransferase 6) activates ESR1 [SPIKE; PMID 20047962]
PTPN1 (Tyrosine-protein phosphatase non-receptor type 1) acts on ESR1 [DEPOD, DOMINO, HPRD, SPIKE; PMID 7539106]
PTPN3 (Tyrosine-protein phosphatase non-receptor type 3) activates ESR1 [SIGNOR; PMID 26079946]
PTPN6 (Tyrosine-protein phosphatase non-receptor type 6) acts on ESR1 [DEPOD, HPRD, SPIKE; PMID 7539106]
RBX1 (E3 ubiquitin-protein ligase RBX1) inhibits ESR1 [SIGNOR; PMID 20130088]
TRIM28 (Transcription intermediary factor 1-beta) acts on ESR1 [HPRD, PhosphoPoint; PMID 9774463]
TXN (Thioredoxin) activates ESR1 [SPIKE; PMID 19737086]
Signalling regulators without a cited paper, each activates ESR1: AKT3 [KEGG, KEGG-MEDICUS]; ATF2, BMP6, CCDC62, FGF7, PIK3CG, PTMA, SNCG, TFAP2C, VAV3 [Wang]; EPHB2 [KEGG]; FOS [KEGG, Wang]; MED13L, POLD3, SRA1 [Cui2007, Wang]; RPS6KA6 [HPRD, KEGG, PhosphoSite, phosphoELM]
Signalling regulators without a cited paper, each inhibits ESR1: CD82, KLF5, MGMT, NR1I3, NR3C1, PRDM1 [Wang]
Signalling regulators without a cited paper, each acts on ESR1: CDK10, CDK11B, CDK12, CDK13, CDK16, CDK17, CDK18, CDK19, CDK20, CDK4, CDK5, CDK6, CDK8, CDK9, MAPK10, MAPK15, MAPK4, MAPK6, MAPK7, MAPK9, NLK, RPS6KA4, RPS6KA5, RSKR [HPRD, PhosphoSite, phosphoELM]; CSNK1E [PhosphoPoint]; CYP19A1, HSD17B1, UBASH3B [CellChatDB, CellPhoneDB]; PRKX, PRKY [PhosphoSite, phosphoELM]; TBK1 [PhosphoSite, iPTMnet]; TYR [dbPTM]
ESR1 (Estrogen receptor) induces transcription of ESR1 [ExTRI, HTRIdb, NTNU.Curated, PAZAR, ReMap, TRRUST, DoRothEA confidence A; PMID 15171726, 16288053, 16326419, 16464951, 16497810, 16507095, 16636675, 16679312, 16690106, 16809346, 17083744, 17130524, 17172825, 17369819, 17478088, 17511620, 17575143, 17609434, 17875680, 17932104, 17951260, 18000219, 18383888, 18450422, 18451179, 18457947, 18593897, 18703630, 18708366, 18784357, 19001520, 19207817, 19263197, 19287951, 19351845, 19458056, 19584281, 19763504, 19933843, 19946334, 20080637, 20101232, 20103625, 20130088, 20180843, 20185823, 20215511, 20300195, 20388878, 20460377, 20926584, 20946668, 21118977, 21191649, 21256200, 21267694, 21282336, 21458421, 21655924, 21690342, 21763263, 21901488, 21946067, 22056872, 22125492, 22174013, 22227247, 22359603, 22457607, 22521644, 22558281, 22622808, 22662208, 22808167, 22870269, 22962310, 22976807, 23042805, 23145106, 23183181, 23242655, 23285017, 23322423, 23379261, 23493398, 23592396, 23626833, 23725356, 23744764, 23814048, 24049078, 24277692, 24284820, 24495356, 24639548, 2720778, 3754034, 7639112, 7669725, 7708056, 7891714, 8168078, 8240974, 8300756, 8391813, 8732679, 8776731, 8885246, 9113991, 9393950, 9513045, 9658402, 9731704, 9738013, 9772278, 9815978, 9914163, 9914518, 18414489]
SP1 (Transcription factor Sp1) induces transcription of ESR1 [ExTRI, RegNetwork, TRED, TRRUST, DoRothEA confidence A; PMID 10982795, 11345900, 12237165, 12429135, 15691879, 18006846, 19351845, 21191649, 21235772, 22622808, 23209644]
DNMT1 (DNA (cytosine-5)-methyltransferase 1) represses transcription of ESR1 [ExTRI, FANTOM4, SIGNOR, TRRUST, DoRothEA confidence A; PMID 12789259, 15746193, 17172825, 19001520, 20946668, 21655924, 22558281, 22975348, 23242655, 24058781]
TFAP2C (Transcription factor AP-2 gamma) induces transcription of ESR1 [ExTRI, FANTOM4, IntAct, NTNU.Curated, PAZAR, ReMap, RegNetwork, TRED, TRRUST, DoRothEA confidence A; PMID 10497269, 11278455, 17875680, 19458056, 20629094, 24413532, 24639548, 7891714, 9113991]
TP53 (Cellular tumor antigen p53) induces transcription of ESR1 [ExTRI, PAZAR, RegNetwork, TRED, TRRUST, DoRothEA confidence A; PMID 15012604, 19351845, 20696891, 21191649, 21655924]
FOXO3 (Forkhead box protein O3) induces transcription of ESR1 [DoRothEA-A, ExTRI, IntAct, NTNU.Curated, PAZAR, TFe, DoRothEA confidence A; PMID 16807346, 16809346, 17575143, 24062311]
HDAC1 (Histone deacetylase 1) represses transcription of ESR1 [SIGNOR, TRRUST; PMID 18316616, 20101232, 21655924, 23242655]
MTA1 (Metastasis-associated protein MTA1) represses transcription of ESR1 [ExTRI, GEREDB, TRRUST; PMID 11146623, 12527756, 15226262, 24413532]
PGR (Progesterone receptor) induces transcription of ESR1 [ARACNe-GTEx, DoRothEA-A, ExTRI, HTRI, HTRIdb, NTNU.Curated, ReMap, TRRUST, DoRothEA confidence A; PMID 11014241, 16982776, 19147702, 23322423]
STAT5A (Signal transducer and activator of transcription 5A) induces transcription of ESR1 [ExTRI, HOCOMOCO, KEGG, RegNetwork, TFactS, TRED, TRRUST, DoRothEA confidence A; PMID 11682624, 11682625, 11731618, 22201800]
E2F4 (Transcription factor E2F4) represses transcription of ESR1 [ExTRI, HTRIdb, NTNU.Curated; PMID 12789259, 20946668, 17531812]

Intercellular roles and location: adhesion, cell adhesion, intracellular, plasma membrane, receptor, transmembrane
SIGNOR pathways: Oxytocin signaling
NetPath pathways: Androgen receptor (AR); Leptin; Notch; Prolactin; Transforming growth factor beta (TGF-beta) receptor
SignaLink pathways: Nuclear hormone receptor; TGF